Candidate Homo sapiens genes, from OCR of the figure and alias matching: CTNNB1, ACTC1, ACTA1, CDH17, ACTB, ACTG2, ACTG1, ACTA2

Caption: The cellular itinerary and fate of classical cadherins. (A) Adherens junctions are assembled around classic cadherins. Their extracellular domains mediate homophilic cell–cell adhesion. The distal regions of their cytoplasmic tails bind β-catenin, which in turn binds α-catenin. α -catenin links the junction to the actin cytoskeleton via direct and indirect interactions. The juxtamembrane domain of the cadherin cytoplasmic tail binds proteins of the p120 family. (B) The surface expression of E-cadherin is one facet of a complex trafficking network. Upon delivery to the cell surface, classical cadherins may adopt either of two fates. Productive homophilic ligation and attachment to the cytoskeleton allows cadherins to be retained at the cell surface, supporting lateral clustering and assembly of cadherins into adherens junctions (red arrow). Alternatively, cadherins may be endocytosed. They then can either be trafficked back to the cell surface (via a post-Golgi recycling pathway) or ultimately targeted for degradation, at least in part via lysosomes. Cadherins delivered to the cell surface can thus derive either from newly synthesized material or via the recycling pathway. p120 appears to play a key gatekeeper function in determining the fate of cadherins after delivery to the surface. When incorporated into the cadherin complex p120 can also potentially coordinate a range of other activities, including surface adhesion, cadherin clustering, and cell signaling.
Paper: Traffic control. Mark Peifer, et al. J Cell Biol. 2003 Nov 10;163(3):437-440. PMC2173635, F1
Pathway figure: The cellular itinerary and fate of classical cadherins
